bafilomycin B1
Mus musculus, Comparative Toxicogenomics Database, MeSH C052501

Bafilomycin B1 results in increased expression of protein modified form:
- Map1lc3b (PMID 32738330)

Bafilomycin B1 results in increased expression of protein:
- Sqstm1 (PMID 32738330)

Interactions in context:
- bafilomycin B1 promotes the reaction [Cisplatin results in increased expression of MAP1LC3B protein modified form] (PMID 32738330)
- Cisplatin promotes the reaction [bafilomycin B1 results in increased expression of MAP1LC3B protein modified form] (PMID 32738330)
- bafilomycin B1 promotes the reaction [Cisplatin results in increased expression of SQSTM1 protein] (PMID 32738330)
- Cisplatin promotes the reaction [bafilomycin B1 results in increased expression of SQSTM1 protein] (PMID 32738330)
